EC 3.5.3.11: agmatinase (BRENDA)
BRENDA pathways: polyamine pathway
KEGG pathways: Arginine and proline metabolism
MetaCyc pathways: L-arginine degradation III (arginine decarboxylase/agmatinase pathway); putrescine biosynthesis I

Friedrich, B.; Magasanik, B. Enzymes of agmatine degradation and the control of their synthesis in Klebsiella aerogenes (1979), J. Bacteriol., 137, 1127-1133.
Organisms: Klebsiella aerogenes
Natural substrates and products: agmatine + H2O -> putrescine + urea

Boldt, A.; Miersch, J.; Reinbothe, H. Metabolism of agmatine in fruit-bodies of the fungus Panus tigrinus (bull. ex. fr.) sing. (1971), Phytochemistry, 10, 731-738.
Organisms: Lentinus tigrinus
Protein: Panus tigrinus (bull. ex. fr.) sing
Natural substrates and products: agmatine + H2O -> putrescine + urea

Carvajal, N.; Olate, J.; Salas, M.; Lopez, V.; Cerpa, J.; Herrera, P.; Uribe, E. Evidence that histidine-163 is critical for catalytic activity, but not for substrate binding to Escherichia coli agmatinase (1999), Biochem. Biophys. Res. Commun., 264, 196-200.
Organisms: Escherichia coli
Natural substrates and products: agmatine + H2O -> putrescine + urea
Metals and ions: Mn2+ (a binuclear metal center is suggested)
Inhibitors (-): diethyldicarbonate; putrescine (competitive inhibitor)

Vicente, C.; Legaz, M.E. Purification and properties of agmatine amidinohydrolase of Evernia prunastri (1982), Physiol. Plant., 55, 335-339.
Organisms: Evernia prunastri
Natural substrates and products: agmatine + H2O -> putrescine + urea
Activators (+): L-arginine (but it inhibits at concentrations about 14 mM agmatine); L-ornithine (but it inhibits at concentrations about 14 mM agmatine); putrescine (but it inhibits at concentrations about 14 mM agmatine)
Inhibitors (-): Chloroatranorin (12.6 mM); everinic acid (18.5 mM); Urea
KM: 6.4 mM for agmatine
Source tissue: thallus
Molecular weight: 320000 Da (gel filtration)
pH optimum: 6.9
Temperature optimum: 35-40 °C
Thermal stability: 6% of activity retained; 70 °C (20% of activity retained)

Legaz, M.E.; Vicente, C. Endogenous inactivators of arginase, L-arginine decarboxylase, and agmatine amidinohydrolase in Evernia prunastri thallus (1983), Plant Physiol., 71, 300-302.
Organisms: Evernia prunastri
Source tissue: thallus

White Tabor, C.; Tabor, H.; Hafner, E.W.; Markham, G.D.; Boyle, S.M. Cloning of the Escherichia coli genes for the biosynthetic enzymes fo polyamines (1983), Methods Enzymol., 94, 117-121.
Organisms: Escherichia coli
Cloning: ColE1 plasmids expressed in Escherichia coli Escherichia coli

Shaibe, E.; Metzer, E.; Halpern, Y.S. Metabolic pathway for the utilization of L-arginine, L-ornithine, agmatine, and putrescine as nitrogen sources in Escherichia coli K-12 (1985), J. Bacteriol., 163, 933-937.
Organisms: Escherichia coli
Natural substrates and products: agmatine + H2O -> putrescine + urea

Satishchandran, C.; Boyle S.M. Purification and properties of agmatine ureohydrolase, a putrescine biosynthetic enzyme in Escherichia coli (1986), J. Bacteriol., 165, 843-848.
Organisms: Escherichia coli
Substrates and products: agmatine + H2O -> putrescine + urea
Inhibitors (-): arginine (competitive inhibitor); EDTA (1 mM causes 53% inhibition); EGTA (1 mM causes 74% inhibition); ornithine (noncompetitive inhibitor)
KM: 1.2 mM for agmatine
Subunits: dimer (2 * 38000, SDS-PAGE, 2 * 33409, deduced from sequence)
Molecular weight: 33409 Da (2 * 38000, SDS-PAGE, 2 * 33409, deduced from sequence); 38000 Da (2 * 38000, SDS-PAGE, 2 * 33409, deduced from sequence); 80000 Da (gel filtration)
pH optimum: 7.3
Temperature optimum: 42 °C
Storage: -80°C, at least three months

Sastre, M.; Regunathan, S.; Galea, E.; Reis, D.J. Agmatinase activity in rat brain: a metabolic pathway for the degradation of agmatine (1995), J. Neurochem., 67, 1761-1765.
Organisms: Rattus norvegicus
Natural substrates and products: agmatine + H2O -> putrescine + urea
KM: 5.3 mM for agmatine
Localisation: mitochondrion
Source tissue: brain
pH optimum: 8-8.5

Szumanski, M.B.W.; Boyle, S.M. Influence of cyclic AMP, agmatine and a novel protein encoded by a flanking gene on speB (agmatine ureohydrolase) in Escherichia coli (1992), J. Bacteriol., 174, 758-764.
Organisms: Escherichia coli
Natural substrates and products: agmatine + H2O -> putrescine + urea

Szumanski, M.B.W.; Boyle, S.M. Analysis and sequence of the speB gene encoding agmatine ureohydrolase, a putrescine biosynthetic enzyme in Escherichia coli (1990), J. Bacteriol., 172, 538-547.
Organisms: Escherichia coli
Subunits: dimer (2 * 38000, SDS-PAGE, 2 * 33409, deduced from sequence)
Molecular weight: 33409 Da (2 * 38000, SDS-PAGE, 2 * 33409, deduced from sequence); 38000 Da (2 * 38000, SDS-PAGE, 2 * 33409, deduced from sequence)

Carvajal, N.; Lopez, V.; Salas, M.; Uribe, E.; Herrera, P.; Cerpa, J. Manganese is essential for catalytic activity of Escherichia coli Agmatinase (1999), Biochem. Biophys. Res. Commun., 258, 808-811.
Organisms: Escherichia coli
Metals and ions: Mn2+ (0.85 Mn2+ per subunit)
Inhibitors (-): Co2+; EDTA; Ni2+; Zn2+

Carvajal, N.; Orellana, M.S.; Salas, M.; Enriquez, P.; Alarcon, R.; Uribe, E.; Lopez, V. Kinetic studies and site-directed mutagenesis of Escherichia coli agmatinase. A role for Glu274 in binding and correct positioning of the substrate guanidinium group (2004), Arch. Biochem. Biophys., 430, 185-190.
Organisms: Escherichia coli
Substrates and products: agmatine + H2O -> putrescine + urea
Inhibitors (-): guanidinium ion (competitive); putrescine (competitive)
Ki: 15 mM for guanidinium ion (wild type); 44.2 mM for guanidinium ion (mutant E274A)
KM: 1.1 mM for agmatine (wild type); 6.3 mM for agmatine (mutant E274A)
Variants: E274A (1-2% of wild type activity)

Salas, M.; Rodriguez, R.; Lopez, N.; Uribe, E.; Lopez, V.; Carvajal, N. Insights into the reaction mechanism of Escherichia coli agmatinase by site-directed mutagenesis and molecular modelling (2002), Eur. J. Biochem., 269, 5522-5526.
Organisms: Escherichia coli
Metals and ions: Mn2+ (required)
Variants: H126N (51% of wild type activity, significant alteration in Mn2+ binding); H151N (30% of wild type activity, significant alteration in Mn2+ binding)

Lee, J.A.; Ahn, H.J.; Ha, J.Y.; Shim, S.M.; Kim, K.H.; Kim, H.K.; Suh, S.W. Crystallization and preliminary X-ray crystallographic analysis of a putative agmatinase from Deinococcus radiodurans (2004), Acta Crystallogr. Sect. D, 60, 1890-1892.
Organisms: Deinococcus radiodurans
Crystal structure: hangimg-drop vapor-diffusion method, crystallized at 297 K using polyethylene glycol 3000 as a precipitant. X-ray diffraction data are collected to 1.8 A from a crystal grown in the presence of Mn2+ and 1,6-hexanediamine. The crystals are orthorhombic, belonging to the space group P2(1)2(1)2(1), with unit-cell parameters a = 81.77 A, b = 131.44 A, c = 168.85 A, alpha = beta = gamma = 90°. A hexameric molecule is likely to be present in the asymmetric unit
Cloning: expression in Escherichia coli as a fusion protein with the C-terminal eight-residue His-tag

Kim, K.H.; Ahn, H.J.; Kim, D.J.; Lee, H.H.; Ha, J.Y.; Kim, H.K.; Yoon, H.J.; Suh, S.W. Expression, crystallization and preliminary X-ray crystallographic analysis of human agmatinase (2005), Acta Crystallogr. Sect. F, 61, 889-891.
Organisms: Homo sapiens
Crystal structure: hanging-drop vapour-diffusion method, agmatinase (residues Ala36-Val352) overexpressed as a fusion with both N- and C-terminal purification tags in Escherichia coli and crystallized in the presence of Mn2+ and 1,6-diaminohexane at 297 K using polyethylene glycol 4000 as a precipitant. X-ray diffraction data are collected at 100 K to 2.49 A from a flash-frozen crystal. The crystals are tetragonal, belonging to space group P4(2), with unit-cell parameters a = b = 114.54 A, c =125.65A, alpha = beta = gamma = 90°. Three monomers are likely to be present in the asymmetric unit, giving a crystal volume per protein weight of 3.66A
Cloning: residues Ala36-Val352 overexpressed as a fusion with both N- and C-terminal purification tags in Escherichia coli

Goda, S.; Sakuraba, H.; Kawarabayasi, Y.; Ohshima, T. The first archaeal agmatinase from anaerobic hyperthermophilic archaeon Pyrococcus horikoshii: cloning, expression, and characterization (2005), Biochim. Biophys. Acta, 1748, 110-115.
Organisms: Pyrococcus horikoshii
Substrates and products: agmatine + H2O -> putrescine + urea; no activity with arginine
Metals and ions: Ca2+ (enzyme loses activity by dialysis against a buffer without cations, but the activity is recovered by the addition of divalent cations. CoCl2 is the most effective, and CaCl2, MnCl2, ZnCl2 or MgCl2 is replaced to some extent instead of CoCl2); Co2+ (enzyme loses activity by dialysis against a buffer without cations, but the activity is recovered by the addition of divalent cations. CoCl2 is the most effective, and CaCl2, MnCl2, ZnCl2 or MgCl2 is replaced to some extent instead of CoCl2); Mg2+ (enzyme loses activity by dialysis against a buffer without cations, but the activity is recovered by the addition of divalent cations. CoCl2 is the most effective, and CaCl2, MnCl2, ZnCl2 or MgCl2 is replaced to some extent instead of CoCl2); Mn2+ (enzyme loses activity by dialysis against a buffer without cations, but the activity is recovered by the addition of divalent cations. CoCl2 is the most effective, and CaCl2, MnCl2, ZnCl2 or MgCl2 is replaced to some extent instead of CoCl2); Zn2+ (enzyme loses activity by dialysis against a buffer without cations, but the activity is recovered by the addition of divalent cations. CoCl2 is the most effective, and CaCl2, MnCl2, ZnCl2 or MgCl2 is replaced to some extent instead of CoCl2)
Inhibitors (-): putrescine
Ki: 1.8 mM for putrescine (50°C, pH 11.3)
KM: 0.53 mM for agmatine (50°C, pH 11.3)
Subunits: tetramer (4 * 31000, SDS-PAGE)
Molecular weight: 31000 Da (4 * 31000, SDS-PAGE); 145000 Da (gel filtration)
pH optimum: 11
pH range: 9.5-12.5 (pH 9.5: about 50% of maximal activity, pH 12.5: about 85% of maximal activity)
Temperature optimum: 100 °C
Thermal stability: 80 °C (10 min, stable); 90 °C (10 min, 53% loss of activity)
Organic solvents: dimethyl sulfoxide (10%, no loss of activity at 50°C); Ethanol (10%, no loss of activity at 50°C); Methanol (10%, no loss of activity at 50°C)
Cloning: expression in Escherichia coli. Mainly obtained as inactive inclusion body in Escherichia coli
Purification: recombinant

Dallmann, K.; Junker, H.; Balabanov, S.; Zimmermann, U.; Giebel, J.; Walther, R. Human agmatinase is diminished in the clear cell type of renal cell carcinoma (2004), Int. J. Cancer, 108, 342-347.
Organisms: Homo sapiens
Source tissue: kidney (agmatinase in normal kidneys is restricted to tubulus epithelial cells, while in tumors activity is low and heterogeneous); kidney tumor cell (agmatinase in normal kidneys is restricted to tubulus epithelial cells, while in tumors activity is low and heterogeneous); liver; skeletal muscle; small intestine

Ahn, H.J.; Kim, K.H.; Lee, J.; Ha, J.Y.; Lee, H.H.; Kim, D.; Yoon, H.J.; Kwon, A.R.; Suh, S.W. Crystal structure of agmatinase reveals structural conservation and inhibition mechanism of the ureohydrolase superfamily (2004), J. Biol. Chem., 279, 50505-50513.
Organisms: Deinococcus radiodurans
Inhibitors (-): 1,6-diaminohexane (inhibition arises from the displacement of the metal-bridging water)
Subunits: hexamer
Crystal structure: crystal structure of Mn2+ -free, Mn2+ -bound, and Mn2+ -1,6-diaminohexane(inhibitor)-bound forms

Salas, M.; Lopez, V.; Uribe, E.; Carvajal, N. Studies on the interaction of Escherichia coli agmatinase with manganese ions: structural and kinetic studies of the H126N and H151N variants (2004), J. Inorg. Biochem., 98, 1032-1036.
Organisms: Escherichia coli
Metals and ions: Mn2+ (activates)
Inhibitors (-): putrescine
Variants: H126N (51% of wild-type activity with Mn2+-activated mutant enzyme. Interaction with the required Mn2+ is significantly altered. Mutation is not accompanied by change in Km-value, Ki-value for putrescine inhibition, molecular weight, tryptophan fluorescence properties or CD spectra of the enzyme); H151N (30% of wild-type activity with Mn2+-activated mutant enzyme. Interaction with the required Mn2+ is significantly altered. Mutation is not accompanied by change in Km-value, Ki-value for putrescine inhibition, molecular weight, tryptophan fluorescence properties or CD spectra of the enzyme)

Alarcon, R.; Orellana, M.S.; Neira, B.; Uribe, E.; Garcia, J.R.; Carvajal, N. Mutational analysis of substrate recognition by human arginase type I -agmatinase activity of the N130D variant (2006), FEBS J., 273, 5625-5631.
Organisms: Homo sapiens
Substrates and products: agmatine + H2O -> putrescine + urea (the N130D mutant of arginase type I is able to cleave not only arginine but also agmatine (1-amino-4-guanidinobutane))
Metals and ions: Mn2+ (totally dependent on Mn2+ for catalytic activity)
Inhibitors (-): putrescine (linear competitive inhibitor)
Ki: 1.3 mM for putrescine
KM: 1.4 mM for agmatine
kcat: 3 s-1 for agmatine
Source tissue: liver
Molecular weight: 120000 Da (SDS-PAGE)
Cloning: expressed in Escherichia coli strain JM109
Purification: DEAE-cellulose column chromatography
Names used: N130D variant of arginase type I

Haenisch, B.; von Kuegelgen, I.; Boenisch, H.; Goethert, M.; Sauerbruch, T.; Schepke, M.; Marklein, G.; Hoefling, K.; Schroeder, D.; Molderings, G.J. Regulatory mechanisms underlying agmatine homeostasis in humans (2008), Am. J. Physiol. Gastrointest. Liver Physiol., 295, G1104-G1110.
Organisms: Homo sapiens
Protein: AGMAT (Q9BSE5)
Substrates and products: agmatine + H2O -> putrescine + urea
Source tissue: colon
Names used: AGMAT

Bernstein, H.G.; Derst, C.; Stich, C.; Pruess, H.; Peters, D.; Krauss, M.; Bogerts, B.; Veh, R.W.; Laube, G. The agmatine-degrading enzyme agmatinase: a key to agmatine signaling in rat and human brain? (2010), Amino Acids, 40, 453-465.
Organisms: Homo sapiens, Rattus norvegicus
Natural substrates and products: agmatine + H2O -> putrescine + urea [Homo sapiens, Rattus norvegicus]
Source tissue: brain [Homo sapiens, Rattus norvegicus]; neuron (agmatinase is predominantly detected in distinct populations of neurons, especially cortical interneurons. Principal neurons in limbic regions like the habenula and in the cerebellum robustly express agmatinase protein) [Homo sapiens, Rattus norvegicus]

Mella, C.; Martinez, F.; de Los Angeles Garcia, M.; Nualart, F.; Castro, V.; Bustos, P.; Carvajal, N.; Uribe, E. Expression and localization of an agmatinase-like protein in the rat brain (2010), Histochem. Cell Biol., 134, 137-144.
Organisms: Rattus norvegicus
Natural substrates and products: agmatine + H2O -> putrescine + urea
Function: physiological function (agmatinase-like protein plays a role in the regulation of intracellular concentrations of the neurotransmitter/neuromodulator agmatine)
Source tissue: brain; hippocampus (in astrocytes and neurons of the hippocampus); hypothalamus (in glial cells and arcuate nucleus neurons of the hypothalamus); the protein is not detected in brain cortex
Names used: agmatinase-like protein

Chattopadhyay, M.K.; Tabor, C.W.; Tabor, H. Polyamines are not required for aerobic growth of Escherichia coli: preparation of a strain with deletions in all of the genes for polyamine biosynthesis (2009), J. Bacteriol., 191, 5549-5552.
Organisms: Escherichia coli
Function: metabolism (the gene agmatine ureohydrolase is involved in polyamine biosynthesis)
Names used: agmatine ureohydrolase; SpeB

Madai, V.I.; Poller, W.C.; Peters, D.; Berger, J.; Paliege, K.; Bernard, R.; Veh, R.W.; Laube, G. Synaptic localisation of agmatinase in rat cerebral cortex revealed by virtual pre-embedding (2012), Amino Acids, 43, 1399-1403.
Organisms: Rattus norvegicus
Source tissue: cerebral cortex (agmatinase is localised pre- and postsynaptically, to dendritic spines, spine and non-spine terminals, and dendritic profiles. In dendritic spines, labelling displayed a tendency towards the postsynaptic density)
Names used: agmatinase

Bernstein, H.G.; Stich, C.; Jaeger, K.; Dobrowolny, H.; Wick, M.; Steiner, J.; Veh, R.; Bogerts, B.; Laube, G. Agmatinase, an inactivator of the putative endogenous antidepressant agmatine, is strongly upregulated in hippocampal interneurons of subjects with mood disorders (2012), Neuropharmacology, 62, 237-246.
Organisms: Homo sapiens
Expression: up-regulated (agmatinase expression is up-regulated in hippocampal interneurons of patients with mood disorders)
Source tissue: hippocampus (agmatinase protein is detected in a subset of hippocampal interneurons. The protein is localized to perikarya, neurites and putative nerve endings contacting hippocampal pyramidal neurons and dentate gyrus granule cells. The number and the numerical density of agmatinase-immunopositive cell bodies are strongly elevated in depressive patients)
Names used: agmatinase

Miller, D.; Xu, H.; White, R.H. A new subfamily of agmatinases present in methanogenic Archaea is Fe(II) dependent (2012), Biochemistry, 51, 3067-3078.
Organisms: Methanocaldococcus jannaschii, Methanocaldococcus jannaschii DSM 2661
Protein: speB (Q57757) [Methanocaldococcus jannaschii, Methanocaldococcus jannaschii DSM 2661]
Substrates and products: agmatine + H2O -> putrescine + urea [Methanocaldococcus jannaschii, Methanocaldococcus jannaschii DSM 2661]
Metals and ions: Fe2+ (Fe(II)-dependent agmatinase. Requires the presence of 4 equivalents of Fe(II) for maximum activity) [Methanocaldococcus jannaschii]; Mn2+ (supports activity at 15% of the activation by Fe2+) [Methanocaldococcus jannaschii]
Activators (+): dithiothreitol (the enzyme requires the presence of dithiothreitol for maximum activity) [Methanocaldococcus jannaschii]
Inhibitors (-): iodoacetic acid (the enzyme is rendered inactive when the purified enzyme is incubated with dithiothreitol followed by excess iodoacetic acid) [Methanocaldococcus jannaschii]; L-arginine (44% inhibition at at 16.7 mM) [Methanocaldococcus jannaschii]; N-ethylmaleinimide (the enzyme is rendered inactive when the purified enzyme is incubated with dithiothreitol followed by excess N-ethylmaleimide) [Methanocaldococcus jannaschii]; putrescine (43% inhibition at 8.3 mM, 60% inhibition at 16.7 mM) [Methanocaldococcus jannaschii]
KM: 2.4 mM for agmatine (pH 7.5, 70°C, wild-type enzyme) [Methanocaldococcus jannaschii]; 5.8 mM for agmatine (pH 7.5, 70°C, mutant enzyme C229A) [Methanocaldococcus jannaschii]; 6.2 mM for agmatine (pH 7.5, 70°C, mutant enzyme C151S) [Methanocaldococcus jannaschii]; 9.2 mM for agmatine (pH 7.5, 70°C, mutant enzyme C136A) [Methanocaldococcus jannaschii]; 11 mM for agmatine (pH 7.5, 70°C, mutant enzyme C71S) [Methanocaldococcus jannaschii]
kcat: 0.0075 s-1 for agmatine (pH 7.5, 70°C, mutant enzyme C71S) [Methanocaldococcus jannaschii]; 0.0095 s-1 for agmatine (pH 7.5, 70°C, mutant enzyme C151S) [Methanocaldococcus jannaschii]; 0.023 s-1 for agmatine (pH 7.5, 70°C, mutant enzyme C136A) [Methanocaldococcus jannaschii]; 0.032 s-1 for agmatine (pH 7.5, 70°C, wild-type enzyme) [Methanocaldococcus jannaschii]; 0.041 s-1 for agmatine (pH 7.5, 70°C, mutant enzyme C229A) [Methanocaldococcus jannaschii]
kcat/KM: 0.00069 mM-1 s-1 for agmatine (pH 7.5, 70°C, mutant enzyme C71S) [Methanocaldococcus jannaschii]; 0.0015 mM-1 s-1 for agmatine (pH 7.5, 70°C, mutant enzyme C151S) [Methanocaldococcus jannaschii]; 0.0025 mM-1 s-1 for agmatine (pH 7.5, 70°C, mutant enzyme C136A) [Methanocaldococcus jannaschii]; 0.0077 mM-1 s-1 for agmatine (pH 7.5, 70°C, mutant enzyme C229A) [Methanocaldococcus jannaschii]; 0.013 mM-1 s-1 for agmatine (pH 7.5, 70°C, wild-type enzyme) [Methanocaldococcus jannaschii]
Specific activity: 0.45 µmol/min/mg (pH 7.5, 70°C) [Methanocaldococcus jannaschii]
Variants: C136A (mutant has 90% of the activity compared to wild type in the presence of Fe(II). As the wild-type enzyme the mutant enzyme requires dithiothreitol for activity) [Methanocaldococcus jannaschii]; C151S (mutant has 6% of the activity compared to wild type in the presence of Fe(II). When dithiothreitol is present in the reaction the mutant shows 24% of the wild type activity) [Methanocaldococcus jannaschii]; C229A (mutant has 92% of the activity compared to wild type in the presence of Fe(II)) [Methanocaldococcus jannaschii]; C71S (mutant has 4% of the activity compared to wild type in the presence of Fe(II). When dithiothreitol is present in the reaction the mutant shows 24% of the wild type activity) [Methanocaldococcus jannaschii]
Subunits: x * 40000, SDS-PAGE [Methanocaldococcus jannaschii]
Molecular weight: 40000 Da (x * 40000, SDS-PAGE) [Methanocaldococcus jannaschii]; 190000 Da (gel filtration) [Methanocaldococcus jannaschii]
pH optimum: 7.5 (assay at) [Methanocaldococcus jannaschii]
pH range: 6.5-10 (no activity is detected at pH 6.5 and the measured activity steadily increases to pH 10.0. Higher pH values are tested but the observation of activity is dependent on the buffer used and are not reported here. Agmatine shows no hydrolysis in the pH 10 and 11 buffers and assay conditions used) [Methanocaldococcus jannaschii]
Temperature optimum: 70 °C (assay at) [Methanocaldococcus jannaschii]
Cloning: overexpression in Escherichia coli [Methanocaldococcus jannaschii]
Purification: wild-type and mutant enzymes [Methanocaldococcus jannaschii]
Names used: MJ0309 (locus name) [Methanocaldococcus jannaschii]; SpeB [Methanocaldococcus jannaschii]

Wang, X.; Ying, W.; Dunlap, K.A.; Lin, G.; Satterfield, M.C.; Burghardt, R.C.; Wu, G.; Bazer, F.W. Arginine decarboxylase and agmatinase: an alternative pathway for de novo biosynthesis of polyamines for development of mammalian conceptuses (2014), Biol. Reprod., 90, 84.
Organisms: Ovis aries
Protein: W5PHZ9
Natural substrates and products: agmatine + H2O -> putrescine + urea
Expression: up-regulated (protein expression increases more than 2fold in morpholino antisense oligonucleotide-ornithine decarboxylase 1-knockdown conceptuses and uteri)
Source tissue: conceptus; uterus
Names used: AGMAT

Burnat, M.; Flores, E. Inactivation of agmatinase expressed in vegetative cells alters arginine catabolism and prevents diazotrophic growth in the heterocyst-forming cyanobacterium Anabaena (2014), MicrobiologyOpen, 3, 777-792.
Organisms: Anabaena sp., Anabaena sp. PCC 7120
Protein: Q8YUM9 [Anabaena sp., Anabaena sp. PCC 7120]
Natural substrates and products: agmatine + H2O -> putrescine + urea [Anabaena sp., Anabaena sp. PCC 7120]
Source tissue: heterocyst (the protein is present at significantly lower levels in heterocysts than in vegetative cells) [Anabaena sp.]; vegetative cell [Anabaena sp.]
Subunits: x * 65700, enzyme fused to a tetra-glycine linker peptide, and the green fluorescent protein, SDS-PAGE [Anabaena sp.]
Molecular weight: 65700 Da (x * 65700, enzyme fused to a tetra-glycine linker peptide, and the green fluorescent protein, SDS-PAGE) [Anabaena sp.]
Names used: Alr2310 [Anabaena sp.]; SpeB [Anabaena sp.]

Prunetti, L.; Graf, M.; Blaby, I.K.; Peil, L.; Makkay, A.M.; Starosta, A.L.; Papke, R.T.; Oshima, T., Wilson, D.N.; de Crécy-Lagard, V. Deciphering the translation initiation factor 5A modification pathway in halophilic Archaea (2016), Archaea, 2016, 7316725.
Organisms: Haloferax volcanii, Haloferax volcanii DSM 3757
Protein: speB (D4GWG4) [Haloferax volcanii, Haloferax volcanii DSM 3757]
Function: physiological function (the gene is essential, its deletion failed even in the presence of 1 mM putrescine) [Haloferax volcanii]
Names used: HVO_2299 [Haloferax volcanii]; SpeB [Haloferax volcanii]

Lenis, Y.Y.; Elmetwally, M.A.; Tang, W.; Satterfield, C.; Dunlap, K.; Wu, G.; Bazer, F.W. Functional roles of agmatinase during the peri-implantation period of pregnancy in sheep (2018), Amino Acids, 50, 293-308 .
Organisms: Ovis aries
Protein: W5PHZ9
Function: malfunction (in vivo knockdown of translation of both ODC1 and AGMAT RNAs resulted in over-expression of genes related to synthesis and transport of polyamines in ovine conceptuses during the peri-implantation period of pregnancy)
Names used: AGMAT

Shao, Y.; Li, C.; Zhang, W.; Xu, W.; Duan, X.; Li, Y.; Qiu, Q.; Jin, C. Cloning and comparative analysis the proximal promoter activities of arginase and agmatinase genes in Apostichopus japonicus (2016), Dev. Comp. Immunol., 65, 299-308 .
Organisms: Apostichopus japonicus
Protein: A0A146AXJ2
Function: metabolism (utilization of L-arginine in Stichopus japonicus is conducted by three enzymes: nitric oxide synthase, arginase and agmatinase. Balance of the production of these three enzymes is regulated by multiple transcription factors, such as CREB, NF-kappaB/Rel and STAT5, as well as their substrate L-arginine. Stimulation of pathogen LPS disrupts this balance and subsequently influences the immune response conducted by NO)

Perez-Mozqueda, L.L.; Vazquez-Duhalt, R.; Castro-Longoria, E. Role and dynamics of an agmatinase-like protein (AGM-1) in Neurospora crassa (2019), Fungal Genet. Biol., 132, 103264 .
Organisms: Neurospora crassa
Protein: NCU01348 (Q1K7T0)
Natural substrates and products: agmatine + H2O -> putrescine + urea
Function: malfunction (the role in the agmatinase-like protein (AGM-1) in the alternative pathway to produce polyamines is not its main function since only a slight reduction of polyamines concentration is detected in the DELTAagm-1 het strain. The null mutant DELTAagm-1 (homokaryon strain) is unable to grow and the deficiency of agm-1 in the heterokaryon strain provokes a decrease in elongation rate, conidia and biomass production, despite of having constitutive pathway via the ornithine decarboxylase. Mature hyphae of the DELTAagm-1 het strain presented unusual apical branching and a disorganized Spitzenkörper); metabolism (the role in the agmatinase-like protein (AGM-1) in the alternative pathway to produce polyamines is not its main function since only a slight reduction of polyamines concentration is detected in the DELTAagm-1 het strain. In Neurospora crassa AGM-1 has a close association with the F-actin population via its substrate agmatine, playing an essential role during cell development)
Source tissue: hypha (the enzyme is localized in the apical and subapical region of mature hyphae, localizing at the Spitzenkörper and at the endocytic collar closely resembling the F-actin population)
Names used: AGM-1

Quinones, M.; Cofre, J.; Benitez, J.; Garcia, D.; Romero, N.; Gonzalez, A.; Carvajal, N.; Garcia, M.; Lopez, V.; Schenk, G.; Uribe, E. Insight on the interaction of an agmatinase-like protein with Mn(2+) activator ions (2015), J. Inorg. Biochem., 145, 65-69 .
Organisms: Rattus norvegicus
Natural substrates and products: agmatine + H2O -> putrescine + urea
Metals and ions: Mn2+ (the enzyme contains one Mn2+ per subunit after purification. Adding extra Mn2+ leads to a further increase in activity. Incubation in the presence of Mn2+ at 60 °C for up to 20 min results in a significant activation in all ALP variants. The activation of the H206A and H435A mutants is comparable to wild-type enzyme (about 4fold increase), while for the remaining mutants (H65A, H127A, H394A) the increase is less significant. His206 is likely to interact with a Mn2+ bound to a high affinity site. His65 and possibly His435 are important for binding of a secondMn2+ to a lower affinity site)
Inhibitors (-): EDTA (incubation with 50 mM EDTA (pH 7.5) and subsequent dialysis to remove the chelating agent results in the loss of agmatinase activity)
KM: 1.1 mM for agmatine (mutant enzyme H127A, pH 9.0, 37°C); 1.1 mM for agmatine (mutant enzyme H394A, pH 9.0, 37°C); 1.2 mM for agmatine (mutant enzyme H206A, pH 9.0, 37°C); 1.7 mM for agmatine (mutant enzyme H435A, pH 9.0, 37°C); 2.5 mM for agmatine (wild-type enzyme, pH 9.0, 37°C); 3.6 mM for agmatine (mutant enzyme H65A, pH 9.0, 37°C)
kcat: 0.7 s-1 for agmatine (mutant enzyme H435A, pH 9.0, 37°C); 0.9 s-1 for agmatine (mutant enzyme H206A, pH 9.0, 37°C); 1 s-1 for agmatine (mutant enzyme H394A, pH 9.0, 37°C); 1 s-1 for agmatine (wild-type enzyme, pH 9.0, 37°C); 1.1 s-1 for agmatine (mutant enzyme H65A, pH 9.0, 37°C); 1.7 s-1 for agmatine (mutant enzyme H127A, pH 9.0, 37°C)
Source tissue: brain
Variants: H127A (Km-value for agmatine is 2.3fold lower than the Km-value for the wild-type enzyme. kcat is 1.7fold higher as compared to the wild-type enzyme); H206A (Km-value for agmatine is 2.1fold lower than the Km-value for the wild-type enzyme. kcat is 90% compared to the wild-type value); H394A (Km-value for agmatine is 2.3fold higher than the Km-value for the wild-type enzyme. kcat ist identical to wild-type enzyme); H435A (Km-value for agmatine is 1.5fold higher than the Km-value for the wild-type enzyme. kcat ist 70% compared to the wild-type value); H65A (incubation of the mutant with 50 mM EDTA (pH 7.5) and subsequent dialysis to remove the chelating agent results in the loss of agmatinase activity. Even in the presence of Mn2+ only about 20% of the activity of the mutant enzyme is recovered. Km-value for agmatine is 1.44fold higher than the Km-value for the wild-type enzyme. kcat is 1.1fold higher as compared to the wild-type enzyme)
Stability: the enzyme appears to be active in the mono and binuclear form, with binding of the second metal ion increasing both reactivity and stability
Cloning: expression in Escherichia coli
Names used: agmatinase-like protein; APL